RHEA:11452: 7-deoxyloganate 7-hydroxylase

Enzyme classification: EC 1.14.14.85, 7-deoxyloganate 7-hydroxylase
Equation: 7-deoxyloganin + reduced [NADPH--hemoprotein reductase] + O2 = loganin + oxidized [NADPH--hemoprotein reductase] + H2O + H(+)
Left side:
- 7-deoxyloganin: CHEBI:18370; formula C17H26O9, charge 0; SMILES COC(=O)C1=CO[C@@H](O[C@@H]2O[C@H](CO)[C@@H](O)[C@H](O)[C@H]2O)[C@H]2[C@@H]1CC[C@@H]2C
- reduced [NADPH--hemoprotein reductase]: GENERIC:11964; reactive part FMNH2 (CHEBI:57618)
- O2 [dioxygen]: CHEBI:15379; formula O2, charge 0; SMILES O=O
Right side:
- loganin: CHEBI:15771; formula C17H26O10, charge 0; SMILES COC(=O)C1=CO[C@@H](O[C@@H]2O[C@H](CO)[C@@H](O)[C@H](O)[C@H]2O)[C@@H]2[C@@H](C)[C@@H](O)C[C@H]12
- oxidized [NADPH--hemoprotein reductase]: GENERIC:11965; reactive part FMN (CHEBI:58210)
- H2O [water]: CHEBI:15377; formula H2O, charge 0; SMILES O
- H(+) [hydron]: CHEBI:15378; formula H, charge 1; SMILES [H+]
Reaction SMILES (left to right): [H][C@]12[C@H](O[C@@H]3O[C@H](CO)[C@@H](O)[C@H](O)[C@H]3O)OC=C(C(=O)OC)[C@@]1([H])CC[C@@H]2C.CC1=C(C)C=C2C(=C1)NC1=C(NC(=O)NC1=O)N2C[C@H](O)[C@H](O)[C@H](O)COP(=O)([O-])[O-].O=O>>[H][C@]12[C@H](O[C@@H]3O[C@H](CO)[C@@H](O)[C@H](O)[C@H]3O)OC=C(C(=O)OC)[C@@]1([H])C[C@H](O)[C@@H]2C.CC1=C(C)C=C2C(=C1)/N=C1/C(=O)[N-]C(=O)N=C1N2C[C@H](O)[C@H](O)[C@H](O)COP(=O)([O-])[O-].[H]O[H].[H+]
Status: approved, chemically balanced.
Gene Ontology function: GO:0050595 7-deoxyloganin 7-hydroxylase activity
Cross-references: MetaCyc 1.14.13.74-RXN; KEGG R03556

Literature: PMID:11524113
